Pathway figure: Response to leucine in Schizosaccharomyces pombe (fission yeast)
Paper: Response to leucine in Schizosaccharomyces pombe (fission yeast). Hokuto Ohtsuka, et al. FEMS Yeast Res. 2022;22(1):foac020. PMC9041340, F1

Caption: Leucine biosynthesis pathway in fission yeast, Schizosaccharomyces pombe. The details of each process are described in the text. TPP, thiamine pyrophosphate; FAD, flavin adenine dinucleotide; PLP, pyridoxal phosphate.
